Ortholog: (R)-2,3-Dihydroxypropane-1-sulfonate 2-dehydrogenase
KEGG ortholog K28643
Symbol: hpsP
EC: 1.1.1.-

Reactions catalysed
2-Oxo-3-hydroxypropane-1-sulfonate + NADH + H+ <=> (R)-2,3-Dihydroxypropane-1-sulfonate + NAD+ (R13575)

Pathways
Sulfoquinovose metabolism (map00566)
Metabolic pathways (map01100)
